# SCN3A
Organism: Homo sapiens
Protein name: Sodium channel protein type 3 subunit alpha

Ligands in cell-cell communication lists:
- FGF11 (Fibroblast growth factor 11): listed by NicheNet v2
- FGF12 (Fibroblast growth factor 12): listed by NicheNet v2
- FGF13 (Fibroblast growth factor 13): listed by NicheNet v2
- FGF14 (Fibroblast growth factor 14): listed by NicheNet v2
- Phenytoin: listed by MetaLinksDB; metabolite inhibition; score 828
- Valproic acid: listed by MetaLinksDB; metabolite inhibition; score 800